HS3ST3A1: pathway-derived functional interactions
Reactome functional interaction network. Organism: Homo sapiens.

HS3ST3A1 acts on [catalysis] AGRN, GPC1, GPC2, GPC3, GPC4, GPC5, GPC6, HSPG2, SDC1, SDC2, SDC3, SDC4.